Pathway: 4-aminobutanoate degradation
Organism: Bacillus subtilis (strain 168)

Class: Amino-acid degradation

Member: Succinate-semialdehyde dehydrogenase [NADP(+)], gene gabD (BSU03910), UniProt P94428, EC 1.2.1.79
  succinate semialdehyde + NADP(+) + H2O = succinate + NADPH + 2 H(+) [RHEA:13213]
  Function: Catalyzes the NADP(+) dependent oxidation of succinate semialdehyde to succinate.
Member: Gamma-aminobutyric acid permease, gene gabP (BSU06310), UniProt P46349
  4-aminobutanoate(in) + H(+)(in) = 4-aminobutanoate(out) + H(+)(out) [RHEA:28915] PMID:8951816, PMID:9677314
  beta-alanine(in) + H(+)(in) = beta-alanine(out) + H(+)(out) [RHEA:29459] PMID:9677314
  Location: Cell membrane; Multi-pass membrane protein
  Function: Transporter for gamma-aminobutyrate (GABA) (PubMed:24142252, PubMed:8951816, PubMed:9677314). Can also transport beta-alanine (PubMed:9677314). Can translocate several open-chain GABA analogs (3-aminobutyrate, 3-aminopropanoate, cis-4-aminobutenoate) across the membrane via counterflow against GABA, but cannot transport muscimol (PubMed:9677314). Also functions as a low-affinity proline importer (PubMed:24142252).
  Evidence for the pathway: experimental (PMID:8951816)
Member: Probable 4-aminobutyrate aminotransferase, gene gabT (BSU03900), UniProt P94427, EC 2.6.1.19, 2.6.1.22
  4-aminobutanoate + 2-oxoglutarate = succinate semialdehyde + L-glutamate [RHEA:23352]
  (S)-3-amino-2-methylpropanoate + 2-oxoglutarate = 2-methyl-3-oxopropanoate + L-glutamate [RHEA:13993]
  Cofactors: pyridoxal 5'-phosphate
